Clobetasol
Mus musculus, Comparative Toxicogenomics Database, MeSH D002990

Clobetasol results in increased expression of mRNA:
- Aacs, Abca1, Abcb6, Acaa1a, Acaa2, Acaca, Acot11, Acsbg1, Acss2, Acta2, Actb, Actg1, Actr1b, Adamts1, Adprh, Agpat1, Ahcyl1, Ak3, Akr1b1, Aldh1a1, Amfr, Ankrd46, Aox1, Ap1m1, Arf3, Arf4, Arf5, Arl1, Arl2, Arl6ip1, Asns, Asphd2, Atg13, Atg4b, Atox1, Atp1a1, Atp1b2, Atp5f1a, Atp5f1b, Atp5mc2, Atp5mf, Atp5mj, Atp5pd, Atp5po, Atp6v0b, Atp6v0c, Atp6v0e2, Atxn7l3b, Aurkb, Bax, Bckdk, Bcl6, Bhlhe40, Bmp7, Bok, Bop1, Brk1, Brwd1, Btbd2, Bub3, C2, Calr, Capn10, Capza1, Casp6, Cbr3, Ccn2, Ccs, Cct2, Cct3, Cct7, Cd109, Cd81, Cdc42ep1, Cdca7, Cdh13, Cdk5, Cdkl5, Xtbd1, Cdr2, Cfl1, Cftr, Chchd2, Chmp7, Chst2, Ciao2b, Ciapin1, Cisd1, Ckb, Cks1b, Clpp, Clptm1, Clptm1l, Clybl, Cmss1, Coa3, Copb1, Cope, Cops8, Cotl1, Cox14, Cox17, Cox19, Cox5a, Cox6a1, Cox8a, Cpe, Creb3, Creld1, Creld2, Cry1, Cs, Csad, Csdc2, Csnk2a1, Csrp1, Csrp2, Ctsb, Ctso, Cxcl12, Cycs, Cyp51, Dad1, Dazap2, Dcaf12, Dck, Ddb1, Ddt, Degs1, Derl1, Dhcr24, Dhcr7, Dll3, Dnaaf3, Dnajb11, Dnajc3, Dnph1, Dpysl2, Dusp6, Dynlt1b, Ebp, Edf1, Eef2, Eif2b2, Eif3g, Eif3i, Eif4a3, Eif4ebp1, Eif6, Elovl5 (PMID 27462272)
- Emc4, Emc7, Emg1, Entpd6, Erg28, F8a, Faap24, Fabp7, Fads1, Fads2, Fasn, Fbl, Fdft1, Fmc1, Fndc10, Foxred1, Frmd8, Fry, Frzb, Fth1, Gabarapl2, Galk1, Gars1, Gcsh, Gdi1, Gdpd3, Get3, Gfpt2, Glmp, Glo1, Glrx3, Glrx5, Glul, Gm2a, Gmcl1, Gna13, Gnai3, Gnb2, Got1, Gpd1, Gper1, Gpi1, Gprc5b, Gpx1, Grhpr, Grina, Gsk3a, Gsr, Gstm5, Gstm7, Gstp1, Gtpbp1, Gucy1a1, H1f0, H2aj, H2-DMa, Hars1, Hdac3, Hepacam, Hmgcr, Hs3st1, Hsd17b4, Hsd17b7, Hspe1, Hypk, Id1, Id3, Idh2, Idi1, Ier3ip1, Igfbp2, Igfbp3, Imp3, Impact, Impdh2, Insig1, Ints11, Ints5, Itpa, Ivd, Jam3, Jmjd8, Jpt1, Kcnmb4, Kcnt1, Kctd5, Kdelr2, Kirrel2, Klf9, Krtcap2, Kti12, Lamtor1, Lamtor5, Laptm4b, Lbh, Lfng, Lgals1, Lgalsl, Lin52, Litaf, Lman2, Lmcd1, Lpo, Lrp2, Lsm4, Lsm8, Macrod1, Mafk, Mageh1, Manbal, Manf, Map1lc3b, Map2k1, Mapk8ip2, Mdh1, Mdh2, Mecr, Megf9, Mertk, Mesd, Metap1, Metrn, Mfsd2a, Mkrn3, Mlec, Mmadhc, Mpc2, Mrpl14, Mrpl34, Mrpl46, Mrps14, Mrps26, Mrps27, Msmo1, Msn, Mthfd2, Mxd3, Nabp2, Ncln, Ndc1, Ndfip1, Ndufa2, Ndufa8, Ndufa9, Ndufb10, Ndufb3, Ndufb5, Ndufb6, Ndufc1, Ndufc2 (PMID 27462272)
- Ndufs7, Ndufv1, Nell2, Neu1, Ngdn, Nhp2, Ninj1, Nle1, Nme1, Nme4, Nop10, Nopchap1, Npc1, Npc2, Npm3, Nqo1, Nsdhl, Nsg1, Nsmce3, Nt5dc2, Nubp2, Nudt9, Nxn, Odc1, Olfm2, Olig1, P4hb, P4htm, Parl, Pcf11, Pcolce, Pcyox1l, Pdcl3, Pdia4, Pdia6, Pebp1, Pfdn6, Pfn1, Pgam1, Pgd, Pgk1, Phb1, Phf5a, Phgdh, Pigs, Pik3r1, Pim3, Pip4k2a, Pip4p2, Pkm, Plk2, Plod1, Plod3, Pltp, Polr1c, Polr1d, Polr2i, Polr2l, Polr3h, Polr3k, Ppie, Ppil1, Ppm1k, Ppme1, Ppp1ca, Ppp1cb, Ppp1r14b, Ppp1r35, Ppp1r3c, Ppp2r1a, Ppp4c, Ppp5c, Prdx1, Prdx2, Prdx3, Prdx5, Prps2, Prune2, Psma2, Psma5, Psma6, Psmb3, Psmb4, Psmb5, Psmb7, Psmc5, Psmd13, Psmd6, Psph, Ptcd2, Ptdss2, Ptges2, Ptgfrn, Ptpa, Pttg1ip, Pxmp2, Pycr2, Qdpr, Rab1a, Raver2, Rbbp4, Rcc2, Reep5, Rex1bd, Rflnb, Rheb, Rhot2, Rnf145, Rnf187, Rnf5, Rpl12, Rpl13, Rpl14, Rpl18, Rpl24, Rpl27, Rpl37a, Rpl39, Rpl8, Rpl9, Rplp0, Rpn2, Rpp25l, Rps11, Rps15a, Rps18, Rps27l, Rps5, Rps8, Rsl24d1, Rtcb, Rtn4ip1, Ruvbl2, S100a10, Sac3d1, Samm50, Samtor, Sap18, Sap30, Sar1a, Sar1b, Saraf, Scd1, Scrg1, Sdc4, Sdf2, Sdf2l1, Sdha, Sdhc, Sec11a (PMID 27462272)
- Sec13, Sec61a1, Sec61b, Sel1l3, Selenbp1, Selenok, Serinc5, Serpine2, Sf3b3, Sh3bgrl3, Shisa3, Slc10a6, Slc11a2, Slc12a9, Slc25a11, Slc25a18, Slc25a29, Slc25a3, Slc25a33, Slc25a39, Slc25a4, Slc25a5, Slc2a1, Slc35a1, Slc38a2, Slc39a1, Slc44a5, Slc48a1, Slc6a9, Slc7a5, Slit3, Smim7, Snd1, Snrnp25, Snrnp40, Snrpb, Snrpd2, Snx17, Spcs2, Spock2, Spry4, Spryd4, Sptssa, Srm, Srpra, Srxn1, Ss18l2, Ssr3, Stard4, Stmn3, Stub1, Sub1, Surf4, Tagln2, Tbcc, Tbcd, Tcim, Ten1, Timm10, Timm13, Timm8a1, Timp4, Tm2d2, Tmed3, Tmed4, Tmem101, Tmem109, Tmem128, Tmem135, Tmem160, Tmem179, Tmem208, Tmem229a, Tmem256, Tmem35a, Tmem43, Tmem50b, Tmem59, Tmem97, Tnfrsf1a, Tob2, Tollip, Tpi1, Tprn, Triap1, Trim35, Trmt10b, Tsc22d3, Tsc22d4, Tsn, Tspan13, Tspan3, Tspan31, Ttll12, Tuba1a, Tuba1b, Tuba1c, Tubb2a, Tubb5, Txnl1, Tyw5, Ubac2, Ubald2, Ube2g2, Ubfd1, Ubl5, Ubr7, Ucp2, Uqcc2, Uqcr10, Uqcrc1, Usp54, Vash1, Vdac1, Vdac2, Vim, Vkorc1, Wbp2, Wdr46, Wfs1, Yif1a, Yipf3, Zfp57, Zfp706 (PMID 27462272)

Clobetasol results in decreased expression of mRNA:
- Abca2, Abcf1, Ahnak, Ak5, Akap13, Alcam, Aldh1l2, Alms1, Ankhd1, Ankrd11, Ankrd12, Ankrd52, Ap3d1, Apc, Apc2, Apcdd1, Apln, Arfgef1, Arfgef2, Arhgap23, Arhgap35, Arhgap5, Arhgef26, Arhgef4, Arid1b, Arid2, Arl2bp, Arl4a, Armcx4, Ash1l, Asxl3, Atp10b, Atrx, Atxn2, B3gat1, B3gat2, Bach2, Basp1, Bcl7a, Bcl9, Bcorl1, Bcr, Bdp1, Birc6, Bltp3a, Bmpr2, Bora, Brd7, Bsn, Cabin1, Cand2, Capn6, Ca8, Caskin2, Cc2d1a, Cc2d2a, Ccdc88a, Ccdc88c, Cdc42bpb, Cdh4, Cecr2, Celsr1, Cenpe, Cenpf, Cep131, Cep350, Chd2, Chd3, Chd7, Chd8, Chst3, Clasp2, Clip3, Col11a1, Col12a1, Col3a1, Col4a2, Col5a1, Col9a1, Cplane1, Crb2, Crebbp, Crtc3, Ctnnal1, Cuedc1, Cux2, Daam2, Dcdc2a, Dchs1, Dgkk, Dhfr, Diablo, Dido1, Dlgap4, Dnm3, Dpysl4, Draxin, Dscam, Dvl3, Dync1h1, Eea1, Eif5b, Elavl3, Elfn1, Ep300, Epb41, Evpl, Fam184a, Fam185a, Fam193a, Fat1, Fat3, Fbxl18, Fez1, Flrt2, Flvcr2, Fmnl2, Fnbp4, Foxk1, Frmpd1, Gabbr2, Gap43, Gcn1, Gdf11, Golgb1, Gpr17, Grik3, Grm3, Hbegf, Hcfc1, Hectd4, Herc1, Hip1r, Hivep1, Hook3, Hoxa5, Hr, Hspg2, Igfbp5, Igsf10, Igsf9b, Ilf2, Ino80, Iqgap2, Iqsec1, Irs2, Itsn1, Iws1, Jak1, Jmjd1c (PMID 27462272)
- Jmy, Kank4, Kazn, Kcna2, Kdm6b, Khdrbs1, Kif13a, Kif5a, Kmt2c, Kmt2d, Kmt2e, Knl1, Lama1, Larp1, Leng8, Lrp1, Lrrc4b, Lrrtm2, Magee1, Map1b, Map2, Marf1, Mast4, Mcm3ap, Mdc1, Mdn1, Mex3a, Mia3, Mical3, Mki67, Mllt1, Mtcl2, Mtor, Mvb12b, Mycbp2, Myh9, Myo9a, Nav3, Ncam2, Nckap5l, Nucleolin, Nfasc, Ninl, Nlgn2, Notch1, Notch2, Nova1, Nr1d2, Nr2f1, Ntn1, Onecut2, Pabpc1, Parp1, Pbxip1, Pcdh10, Pcdh17, Pcdhga2, Pcdhgc3, Peak1, Phf3, Phrf1, Pik3c2b, Plcg2, Plxna1, Plxna2, Plxna4, Plxnc1, Plxnd1, Polr2a, Ppp1r26, Prag1, Prkca, Prkcb, Prob1, Prr12, Prrc2b, Prrc2c, Ptbp2, Ptprf, Ptprs, Qser1, R3hdm1, Rabl6, Raph1, Rbbp6, Rbm15b, Rere, Rev3l, Rfx7, Rnf168, Ro60, Robo1, Rock1, Rpl13a, Rsf1, Rtl5, Ryr3, Sall1, Samd4b, Sash1, Sbno2, Scaf11, Sdk2, Setbp1, Setd1a, Setd2, Sgsm2, Sh3bp4, Sh3d19, Slc6a1, Slx4, Sned1, Sobp, Son, Sox11, Sox4, Sox6, Sox9, Specc1, Sptbn1, Sptbn2, Srcap, Srcin1, Srgap3, Star, Stard9, Ston2, Suco, Supt6, Syne1, Syne2, Synrg, Tab2, Taok1, Tasor2, Tef, Tia1, Tln1, Tmem131, Tmem151b, Tnr, Tnrc18, Tpr, Tra2a, Tril, Trim67, Trio, Trrap, Tsc22d1, Ttbk1 (PMID 27462272)
- Ttc17, Ttc28, Tub, Txlnb, Ubr4, Ubxn4, Unc80, Usp34, Utp14a, Utrn, Vcam1, Vps13b, Vps37b, Vxn, Wasf1, Wdfy3, Wdr26, Wipf2, Wnt7a, Wscd1, Wtap, Wwc2, Ylpm1, Ypel4, Ythdc1, Yy1, Zbed6, Zc3h7b, Zcchc14, Zfc3h1, Zfhx2, Zfhx3, Zfhx4, Zfp282, Zfp316, Zfp334, Zfp423, Zfp462, Zfp488, Zfp592, Zfp609, Zfp638, Zfp738, Zkscan3, Zzef1 (PMID 27462272)

Clobetasol results in decreased expression of protein:
- Cd40, Cd80, Cd86, Icam1, Il2ra, Ly75 (PMID 15086553)

Clobetasol results in decreased secretion of protein:
- Csf2, Il1a, Tnf (PMID 15086553)

Clobetasol affects the expression of mRNA:
- Arhgap31, Rps14 (PMID 27462272)

Clobetasol results in increased activity of protein:
- Casp3 (PMID 15086553)

Clobetasol results in increased expression of protein:
- Fas (PMID 15086553)

Effects on cell and tissue processes:
- Clobetasol results in increased apoptotic DNA fragmentation, in Langerhans Cells (PMID 15086553)
- Clobetasol results in increased apoptotic process, in Langerhans Cells (PMID 15086553)
